# antagonist
Organism: Homo sapiens
Source: CellChatDB, role

Members (43):
1. AGRP, BMP3, CER1, CHRD, DCN, DKK1, DKK2, DKK4, DRAXIN, EMILIN1, FMOD, FRZB, FST, GREM1, GREM2, IGFBP1, IGFBP2, IGFBP3, IGFBP4, IGFBP5, IGFBP6, IL1RN, IL36RN, INHBA, INHBB, INHBC, INHBE, LEAP2, LEFTY1, LEFTY2, LTBP1, NBL1, NOG, NOTUM, SERPINF1, SFRP1, SFRP2, SFRP4, SFRP5, SOST, SOSTDC1, SPARC, WIF1